Reaction catalysed:
- albendazole + NADPH + O2 + H(+) = albendazole S-oxide + NADP(+) + H2O
Rhea reactions: albendazole + NADPH + O2 + H(+) = albendazole S-oxide + NADP(+) + H2O (RHEA:10796)
Cofactors recorded on its proteins: FAD (9)

Swiss-Prot proteins (9 in 9 organisms):
- Bos taurus (Bovine): FMO3 (Q8HYJ9)
- Canis lupus familiaris (Dog) (Canis familiaris): FMO3 (Q95LA1)
- Cavia porcellus (Guinea pig): FMO3 (P49328)
- Homo sapiens (Human): FMO3 (P31513)
- Macaca mulatta (Rhesus macaque): FMO3 (Q8SPQ7)
- Mus musculus (Mouse): Fmo3 (P97501)
- Oryctolagus cuniculus (Rabbit): FMO3 (P32417)
- Pan troglodytes (Chimpanzee): FMO3 (Q7YS44)
- Rattus norvegicus (Rat): Fmo3 (Q9EQ76)

This is EC 1.14.13.32, albendazole monooxygenase.
Other names: albendazole monooxygenase (flavin-containing); albendazole sulfoxidase
Class: Oxidoreductases (EC 1.-.-.-) > Acting on paired donors, with incorporation or reduction of molecular oxygen. The oxygen incorporated need not be derived from O2 (EC 1.14.-.-) > With NADH or NADPH as one donor, and incorporation of one atom of oxygen (EC 1.14.13.-)
Comments:
- A microsomal flavin-containing monooxygenase.
- A similar conversion is also carried out by some microsomal cytochrome P450 enzymes (EC 1.14.14.73).
- It is estimated that cytochrome P450s are responsible for 70% of the activity.
